Caption: Figure 2. CagA-deregulated signals that mediate hummingbird phenotype. In gastric epithelial cells, CagA-deregulated SHP2 aberrantly activates the ERK MAP kinase signaling pathway via both Ras-dependent and -independent mechanisms. CagA-deregulated SHP2 also inactivates focal adhesion kinase (FAK) by dephosphorylating activating phosphorylation residues, Y576 and Y577, and thereby impairs focal adhesion turnover. The CagA-PAR1b interaction prevents PAR1-dependent inhibitory phosphorylation of GEF-H1, a RhoA-specific GEF, on S885 and S959. As a result, CagA potentiates GEF-H1-dependent RhoA activation, which in turn stimulates RhoA-dependent stress fiber formation.
Paper: PAR1b takes the stage in the morphogenetic and motogenetic activity of Helicobacter pylori CagA oncoprotein. Yukie Yamahashi, et al. Cell Adh Migr. 2013 Jan 1;7(1):11-17. PMC3544774, F2
Pathway figure: PAR1b takes the stage in the morphogenetic and motogenetic activity of Helicobacter pylori CagA oncoprotein
